cis-L-3-hydroxyproline dehydratase
Rhea reaction RHEA:47624

Enzyme classification: EC 4.2.1.171, cis-L-3-hydroxyproline dehydratase
Equation: cis-3-hydroxy-L-proline = 1-pyrroline-2-carboxylate + H2O
Left side:
- cis-3-hydroxy-L-proline [cis-3-hydroxy-L-proline zwitterion]: CHEBI:60041; formula C5H9NO3, charge 0; SMILES O=C([O-])[C@H]1[NH2+]CC[C@H]1O
Right side:
- 1-pyrroline-2-carboxylate [1-pyrroline-2-carboxylic acid zwitterion]: CHEBI:39785; formula C5H7NO2, charge 0; SMILES O=C([O-])C1=[NH+]CCC1
- H2O [water]: CHEBI:15377; formula H2O, charge 0; SMILES O
Reaction SMILES (left to right): O=C([O-])[C@H]1[NH2+]CC[C@H]1O>>O=C([O-])C1=[NH+]CCC1.[H]O[H]
Status: approved, chemically balanced.
Cross-references: MetaCyc RXN-18503; KEGG R11625

Enzymes curated in Swiss-Prot (5 proteins, 5 organisms):
- Agrobacterium fabrum (strain C58 / ATCC 33970) (Agrobacterium tumefaciens (strain C58)): lhpI, Cis-3-hydroxy-L-proline dehydratase (A9CH00; physiological direction left-to-right; experimental; PMID:27929065)
- Ancylobacter novellus (strain ATCC 8093 / DSM 506 / JCM 20403 / CCM 1077 / IAM 12100 / NBRC 12443 / NCIMB 10456) (Starkeya novella): Snov_0156, Cis-3-hydroxy-L-proline dehydratase (D7A0Y2; experimental; PMID:25608448)
- Pseudomonas aeruginosa (strain ATCC 15692 / DSM 22644 / CIP 104116 / JCM 14847 / LMG 12228 / 1C / PRS 101 / PAO1): lhpI, Cis-3-hydroxy-L-proline dehydratase (Q9I485; physiological direction left-to-right; experimental; PMID:27929065)
- Roseibium aggregatum (strain ATCC 25650 / DSM 13394 / JCM 20685 / NBRC 16684 / NCIMB 2208 / IAM 12614 / B1) (Stappia aggregata): SIAM614_28497, Cis-3-hydroxy-L-proline dehydratase (A0NXQ8; experimental; PMID:25608448)
- Trichoderma reesei (strain QM6a) (Filamentous fungus) (Hypocrea jecorina): lhpI, Cis-3-hydroxy-L-proline dehydratase (G0REW7; physiological direction left-to-right; experimental; PMID:27929065)

Literature: PMID:25608448
